EC 2.3.1.62: 2-acylglycerophosphocholine O-acyltransferase (BRENDA)
Synonyms: 2-acyl-glycerol-3-phosphorylcholine acyltransferase, 2-acylglycerophosphocholine acyltransferase, acyltransferase
KEGG pathways: Glycerophospholipid metabolism
MetaCyc pathways: phospholipid remodeling (phosphatidylcholine, yeast)

Protein:
- Bos taurus, Cavia porcellus, Rattus norvegicus, Sus scrofa [Lands 1965, Van den Bosch 1968, Arthur 1989]
- NT-1; Tetrahymena pyriformis, Tetrahymena pyriformis NT-1 [Yoshioka 1984]
- OC-2; Saccharomyces cerevisiae, Saccharomyces cerevisiae OC-2 [Yamada 1977]
- male Wistar strain; Rattus norvegicus, Rattus norvegicus male Wistar [Holub 1981]
- Lpcat1 (Q3TFD2), Lclat1 (Q3UN02); Mus musculus [Kawana 2019]
- LPCAT1 (Q8NF37); Homo sapiens [Kawana 2019]

Natural substrates and products:
- LYCAT introduces stearic acid (18:0) selectively at the sn-1 position of lysophosphatidylinositol (LPI). The enzyme also catalyzes the reacylation of lysocardiolipin to cardiolipin; Mus musculus [Kawana 2019]
- acyl-CoA + 2-acyl-sn-glycero-3-phosphatidylcholine -> CoA + 1,2-diacyl-sn-glycero-3-phosphatidylcholine; Mus musculus [Kawana 2019]
- acyl-CoA + 2-acyl-sn-glycero-3-phosphocholine -> CoA + phosphatidylcholine (reaction in phosphatidylcholine metabolism); Saccharomyces cerevisiae, Cavia porcellus, Rattus norvegicus, Sus scrofa, Bos taurus, Rattus norvegicus male Wistar, Tetrahymena pyriformis, Tetrahymena pyriformis NT-1 [Yamada 1977, Lands 1965, Holub 1981, Yoshioka 1984, Van den Bosch 1968, Arthur 1989]
- acyl-CoA + 2-acyl-sn-lysophosphatidylcholine -> CoA + 1,2-diacyl-sn-lysophosphatidylcholine; Mus musculus, Homo sapiens [Kawana 2019]

Substrates and products:
- development and evaluation of an accurate and versatile method for determining the acyl group-introducing position of lysophospholipid acyltransferases, overview. Positional specificity of the hydroxyl group of the glycerol backbone (sn-2 or sn-1) at which LPLATs introduce a fatty acid. LPCAT1 introduces palmitic acid both at the sn-1 and sn2 positions of palmitoyl-LPC; Mus musculus [Kawana 2019]
- development and evaluation of an accurate and versatile method for determining the acyl group-introducing position of lysophospholipid acyltransferases, overview. Positional specificity of the hydroxyl group of the glycerol backbone (sn-2 or sn-1) at which LPLATs introduce a fatty acid. LPCAT1 introduces palmitic acid both at the sn-1 and sn2 positions of palmitoyl-lysophosphatidylcholine (LPC). sn-1-palmitoyl LPC appears to have a slightly higher affinity for LPCAT1 than sn-2-palmitoyl LPC, while sn-2-palmitoyl LPC has a higher turnover rate; Homo sapiens [Kawana 2019]
- development and evaluation of an accurate and versatile method for determining the acyl group-introducing position of lysophospholipid acyltransferases, overview. Positional specificity of the hydroxyl group of the glycerol backbone (sn-2 or sn-1) at which LPLATs introduce a fatty acid. LYCAT introduces stearic acid predominantly at the sn-1 position of LPG. The enzyme also catalyzes the reacylation of lysocardiolipin to cardiolipin; Mus musculus [Kawana 2019]
- acyl-CoA + 2-acyl-sn-glycero-3-phosphocholine -> CoA + phosphatidylcholine; Saccharomyces cerevisiae, Cavia porcellus, Rattus norvegicus, Sus scrofa, Bos taurus, Rattus norvegicus male Wistar, Tetrahymena pyriformis, Tetrahymena pyriformis NT-1 [Yamada 1977, Lands 1965, Holub 1981, Yoshioka 1984, Van den Bosch 1968, Arthur 1989]
- arachidonoyl-CoA + 2-arachidonoyl-sn-glycero-3-phosphocholine -> CoA + 1-arachidonoyl-2-arachidonoyl-sn-glycero-3-phosphocholine; Cavia porcellus [Arthur 1989]
- arachidonoyl-CoA + 2-palmitoyl-sn-glycero-3-phosphocholine -> CoA + 1-arachidonoyl-2-palmitoyl-sn-glycero-3-phosphocholine; Cavia porcellus [Arthur 1989]
- gamma-linolenoyl-CoA + 2-acyl-sn-glycero-3-phosphocholine -> CoA + 1-gamma-linolenoyl-2-acyl-sn-glycero-3-phosphocholine; Tetrahymena pyriformis [Yoshioka 1984]
- linoleoyl-CoA + 2-acyl-sn-glycero-3-phosphocholine -> CoA + 1-linoleoyl-2-acyl-sn-glycero-3-phosphocholine; Cavia porcellus, Rattus norvegicus, Sus scrofa, Bos taurus, Tetrahymena pyriformis [Lands 1965, Yoshioka 1984]
- linoleoyl-CoA + 2-arachidonoyl-sn-glycero-3-phosphocholine -> CoA + 1-linoleoyl-2-arachidonoyl-sn-glycero-3-phosphocholine; Cavia porcellus [Arthur 1989]
- linoleoyl-CoA + 2-palmitoyl-sn-glycero-3-phosphocholine -> CoA + 1-linoleoyl-2-palmitoyl-sn-glycero-3-phosphocholine; Cavia porcellus [Arthur 1989]
- myristoyl-CoA + 2-acyl-sn-glycero-3-phosphocholine -> CoA + 1-myristoyl-2-acyl-sn-glycero-3-phosphocholine; Cavia porcellus, Rattus norvegicus, Sus scrofa, Bos taurus, Tetrahymena pyriformis, Tetrahymena pyriformis NT-1 [Lands 1965, Yoshioka 1984]
- oleoyl-CoA + 2-acyl-sn-glycero-3-phosphocholine -> CoA + 1-oleoyl-2-acyl-sn-glycero-3-phosphocholine; Saccharomyces cerevisiae, Cavia porcellus, Rattus norvegicus, Sus scrofa, Bos taurus, Tetrahymena pyriformis [Yamada 1977, Lands 1965, Yoshioka 1984]
- oleoyl-CoA + 2-arachidonoyl-sn-glycero-3-phosphocholine -> CoA + 1-oleoyl-2-arachidonoyl-sn-glycero-3-phosphocholine; Cavia porcellus [Arthur 1989]
- oleoyl-CoA + 2-palmitoyl-sn-glycero-3-phosphocholine -> CoA + 1-oleoyl-2-palmitoyl-sn-glycero-3-phosphocholine; Rattus norvegicus, Cavia porcellus [Holub 1981, Arthur 1989]
- palmitoleoyl-CoA + 2-acyl-sn-glycero-3-phosphocholine -> CoA + 1-palmitoleoyl-2-acyl-sn-glycero-3-phosphocholine; Tetrahymena pyriformis [Yoshioka 1984]
- palmitoyl-CoA + 1-palmitoyl-sn-lysophosphatidylcholine -> CoA + 1,2-dipalmitoyl-sn-lysophosphatidylcholine (reaction of EC 2.3.1.23); Mus musculus, Homo sapiens [Kawana 2019]
- palmitoyl-CoA + 2-acyl-sn-glycero-3-phosphocholine -> CoA + 1-palmitoyl-2-acyl-sn-glycero-3-phosphocholine; Saccharomyces cerevisiae, Cavia porcellus, Rattus norvegicus, Sus scrofa, Bos taurus, Tetrahymena pyriformis, Tetrahymena pyriformis NT-1 [Yamada 1977, Lands 1965, Yoshioka 1984]
- palmitoyl-CoA + 2-arachidonoyl-sn-glycero-3-phosphocholine -> CoA + 1-palmitoyl-2-arachidonoyl-sn-glycero-3-phosphocholine; Rattus norvegicus, Cavia porcellus [Holub 1981, Arthur 1989]
- palmitoyl-CoA + 2-linolenoyl-sn-glycero-3-phosphocholine -> CoA + 1-palmitoyl-2-linolenoyl-sn-glycero-3-phosphocholine; Rattus norvegicus [Holub 1981]
- palmitoyl-CoA + 2-linoleoyl-sn-glycero-3-phosphocholine -> CoA + 1-palmitoyl-2-linoleoyl-sn-glycero-3-phosphocholine; Rattus norvegicus [Holub 1981]
- palmitoyl-CoA + 2-oleoyl-sn-glycero-3-phosphocholine -> CoA + 1-palmitoyl-2-oleoyl-sn-glycero-3-phosphocholine; Rattus norvegicus, Rattus norvegicus male Wistar [Holub 1981]
- palmitoyl-CoA + 2-palmitoyl-lysophosphatidylcholine -> CoA + 1,2-dipalmitoyl-sn-lysophosphatidylcholine; Homo sapiens [Kawana 2019]
- palmitoyl-CoA + 2-palmitoyl-sn-glycero-3-phosphocholine -> CoA + 1,2-dipalmitoyl-sn-glycero-3-phosphocholine; Rattus norvegicus, Rattus norvegicus male Wistar, Cavia porcellus [Holub 1981, Arthur 1989]
- palmitoyl-CoA + 2-palmitoyl-sn-lysophosphatidylcholine -> CoA + 1,2-dipalmitoyl-sn-lysophosphatidylcholine; Mus musculus [Kawana 2019]
- palmitoyl-CoA + 2-stearoyl-sn-glycero-3-phosphocholine -> CoA + 1-palmitoyl-2-stearoyl-sn-glycero-3-phosphocholine; Rattus norvegicus, Rattus norvegicus male Wistar [Holub 1981]
- stearoyl-CoA + 2-acyl-sn-glycero-3-phosphocholine -> CoA + 1-stearoyl-2-acyl-sn-glycero-3-phosphocholine; Cavia porcellus, Rattus norvegicus, Sus scrofa, Bos taurus, Tetrahymena pyriformis, Tetrahymena pyriformis NT-1 [Lands 1965, Yoshioka 1984]
- stearoyl-CoA + 2-arachidonoyl-sn-glycero-3-phosphocholine -> CoA + 1-stearoyl-2-arachidonoyl-sn-glycero-3-phosphocholine; Rattus norvegicus, Cavia porcellus [Holub 1981, Arthur 1989]
- stearoyl-CoA + 2-linolenoyl-sn-glycero-3-phosphocholine -> CoA + 1-stearoyl-2-linolenoyl-sn-glycero-3-phosphocholine; Rattus norvegicus [Holub 1981]
- stearoyl-CoA + 2-linoleoyl-sn-glycero-3-phosphocholine -> CoA + 1-stearoyl-2-linoleoyl-sn-glycero-3-phosphocholine; Rattus norvegicus [Holub 1981]
- stearoyl-CoA + 2-oleoyl-sn-glycero-3-phosphatidylcholine -> CoA + 1-stearoyl-2-oleoyl-sn-glycero-3-phosphatidylcholine (preferred substrate); Mus musculus [Kawana 2019]
- stearoyl-CoA + 2-oleoyl-sn-glycero-3-phosphocholine -> CoA + 1-stearoyl-2-oleoyl-sn-glycero-3-phosphocholine; Rattus norvegicus [Holub 1981]
- stearoyl-CoA + 2-palmitoyl-sn-glycero-3-phosphocholine -> CoA + 1-stearoyl-2-palmitoyl-sn-glycero-3-phosphocholine; Rattus norvegicus, Cavia porcellus [Holub 1981, Arthur 1989]
- stearoyl-CoA + 2-stearoyl-sn-glycero-3-phosphocholine -> CoA + 1,2-distearoyl-sn-glycero-3-phosphocholine; Rattus norvegicus [Holub 1981]

Metals and ions:
- Ca2+ does not affect activity; Cavia porcellus [Arthur 1989]
- Mg2+ (enhanced activity by 75%); Cavia porcellus [Arthur 1989]

Activators (+):
- bovine serum albumin (fatty acid deficient, 2 mg per ml); Rattus norvegicus [Lands 1965]

Inhibitors (-):
- not inhibited by glutathione or iodoacetate; Cavia porcellus [Arthur 1989]
- not inhibited by iodoacetamide; Rattus norvegicus [Lands 1965]
- 5,5'-dithiobis-(2-nitrobenzoic acid) (0.5 mM 76% activity); Cavia porcellus [Arthur 1989]
- dithiothreitol (0.5 mM 47% activity); Cavia porcellus [Arthur 1989]
- N-ethylmaleimide (0.5 mM 68% activity); Cavia porcellus [Arthur 1989]
- N-ethylmaleimide (not inhibitory); Rattus norvegicus [Lands 1965]
- p-chloromercuribenzoate (above 2.0 mM); Rattus norvegicus [Lands 1965]
- palmitoyl-CoA (above 0.064 mM); Rattus norvegicus [Holub 1981]
- palmitoyl-CoA (bovine serum albumin or boiled microsomal preparation restores activity); Rattus norvegicus [Lands 1965]
- stearoyl-CoA (above 0.064 mM); Rattus norvegicus [Holub 1981]

Specific activity:
- specific activities of microsomal preparations from cells grown at different temperatures; Tetrahymena pyriformis [Yoshioka 1984]

Localisation:
- membrane; Mus musculus, Homo sapiens [Kawana 2019]
- microsome; Saccharomyces cerevisiae, Cavia porcellus, Rattus norvegicus, Sus scrofa, Bos taurus, Tetrahymena pyriformis [Yamada 1977, Lands 1965, Holub 1981, Yoshioka 1984, Van den Bosch 1968, Arthur 1989]

Source tissue:
- brain; Rattus norvegicus [Lands 1965]
- heart; Cavia porcellus [Arthur 1989]
- HEK-293A cell; Mus musculus, Homo sapiens [Kawana 2019]
- intestine; Rattus norvegicus [Lands 1965]
- liver; Cavia porcellus, Rattus norvegicus, Sus scrofa, Bos taurus [Lands 1965, Holub 1981, Van den Bosch 1968]

pH optimum:
- 7.4 (assay at); Mus musculus, Homo sapiens [Kawana 2019]

Temperature optimum:
- 37 °C (assay at); Mus musculus, Homo sapiens [Kawana 2019]

Storage:
- -70°C, membrane preparation, at least 2 months; Saccharomyces cerevisiae [Yamada 1977]

Cloning:
- gene LCLAT1, recombinant expression in HEK-293 cells; Mus musculus [Kawana 2019]
- gene LPCAT1, functional recombinant expression in HEK-293 cells; Mus musculus, Homo sapiens [Kawana 2019]

Names used:
- cf. EC 2.3.1.23; Mus musculus, Homo sapiens [Kawana 2019]
- cf. EC 2.3.1.51 and 2.3.1.23; Mus musculus [Kawana 2019]
- 2-acyl-glycerol-3-phosphorylcholine acyltransferase; Tetrahymena pyriformis [Yoshioka 1984]
- 2-acylglycerophosphocholine acyltransferase; Rattus norvegicus, Cavia porcellus [Van den Bosch 1968, Arthur 1989]
- acyl-CoA:lysocardiolipin acyltransferase 2; Mus musculus [Kawana 2019]
- acyltransferase; Rattus norvegicus [Holub 1981]
- AGPAT8; Mus musculus [Kawana 2019]
- Alcat1; Mus musculus [Kawana 2019]
- Lclat1; Mus musculus [Kawana 2019]
- LPC acyltransferase; Mus musculus, Homo sapiens [Kawana 2019]
- LPCAT1; Mus musculus, Homo sapiens [Kawana 2019]
- LPLAT; Mus musculus, Homo sapiens [Kawana 2019]
- LYCAT; Mus musculus [Kawana 2019]
- lysophospholipid acyltransferase; Mus musculus, Homo sapiens [Kawana 2019]

References:
[Yamada 1977] Yamada, K.; Okuyama, H.; Endo, Y.; Ikezawa, H. Acyltransferase systems involved in phospholipid metabolism in Saccharomyces cerevisiae (1977), Arch. Biochem. Biophys., 183, 281-289.
[Lands 1965] Lands, W.E.M.; Hart, P. Metabolism of glycerolipids. VI. Specificities of acyl-CoA: phospholipid acyltransferases (1965), J. Biol. Chem., 240, 1905-1911.
[Holub 1981] Holub, B. The suitability of different acyl acceptors as substrates for the acyl-CoA: 2-acyl-sn-glycero-3-phosphorylcholine acyltransferase in rat liver microsomes (1981), Biochim. Biophys. Acta, 664, 221-228.
[Yoshioka 1984] Yoshioka, S.; Kameyama, Y.; Nozawa, Y. Mechanism for adaptive modification during cold acclimation of phospholipid acyl chain composition in Tetrahymena. II. Activities of 2-acyl-sn-glycerol-3-phosphorylcholine and 2-acyl-sn-glycerol-3-phosphorylethanolamine acyltransferases involving the reacylation (1984), Biochim. Biophys. Acta, 793, 34-41.
[Van den Bosch 1968] Van den Bosch, H.; Van Golde, L.M.G.; Slotboom, A.J.; Van Deenen, L.L.M. The acylation of isomeric monoacyl phosphatidylcholines (1968), Biochim. Biophys. Acta, 152, 694-703.
[Arthur 1989] Arthur, G. Acylation of 2-acyl-glycerophosphocholine in guinea pig heart microsomal fractions (1989), Biochem. J., 261, 575-580.
[Kawana 2019] Kawana, H.; Kano, K.; Shindou, H.; Inoue, A.; Shimizu, T.; Aoki, J. An accurate and versatile method for determining the acyl group-introducing position of lysophospholipid acyltransferases (2019), Biochim. Biophys. Acta, 1864, 1053-1060 .